EC 3.4.17.23: angiotensin-converting enzyme 2 (BRENDA) (part 9 of 10)
Reaction: angiotensin II + H2O = angiotensin-(1-7) + L-phenylalanine

Purification:
- Ni3+-charged nitrilotriacetic acid-linked resin chromatography and and anti-Flag column chromatography; Homo sapiens [Lew 2008]
- nickel-nitrilotriacetic acid agarose affinity chromatography; Felis silvestris [Guo 2008]
- recombinant; Homo sapiens [Towler 2004]
- recombinant enzyme; Homo sapiens, Rhinolophus sinicus, Felis catus, Cricetulus griseus, Mustela putorius, Bos taurus [Low-Gan 2021]
- recombinant from CHO K1 cells; Homo sapiens [Donoghue 2000]
- recombinant from Sf21 cells as mIgG-tagged protein; Homo sapiens [Yan 2003]
- recombinant from Sf9 cells, to near homogeneity; Homo sapiens [Vickers 2002]
- recombinant truncated extracellular form of human ACE2 (residues 1740); Homo sapiens [Towler 2004]
- recombinant wild-type and extracellular domain as FLAG-tagged proteins from Sf9 cells; Homo sapiens [Huang 2003]
- soluble ACE2, residues 19 to 615, was expressed in Sf9 cells; Homo sapiens [Li 2005b]

Application:
- analysis (ACE2-based biosensor designed to detect both SARS-CoV-2 S1 mutations and neutralizing antibodies. In binding mode, the biosensor works by detecting binding of the spike protein to an immobilized ACE2 receptor and is able to detect S1 proteins of the alpha (500 pg/ml) and beta variants (10 ng/ml), as well as wild-type S1 (10 ng/ml), of SARSCoV-2 and it distinguishes wild-type SARS-CoV-2 S1 from the S1 alpha and beta variants via color differences. A modification to the protocol enables the ACE2-based biosensor to operate in blocking mode to detect neutralizing antibodies in serum samples from COVID-19 patients); Homo sapiens [Lee 2022]
- analysis (analysis of the interaction between ACE2 and SARS-CoV-2 spike protein using a surface plasmon resonance-based assay that reduces the heterogeneity introduced from multivalent binding interactions to enable the determination of the kinetic rate constants for multivalent binding interactions. Controlling the sensor surface heterogeneity enables the deconvolution of the avidity-induced affinity enhancement for the SARS-CoV-2 spike protein and ACE2 interaction); Homo sapiens [Gutgsell 2022]
- analysis (application of CEBIT, i.e. Condensate-aided Enrichment of Biomolecular Interactions in Test tubes for high-throughput screening of drugs to inhibit the interaction between the receptor-binding domain of SARS-CoV-2 spike protein and its obligate receptor ACE2); Homo sapiens [Pei 2022]
- analysis (easy-to-use method for determining ACE2 activity in brain tissue and cerebrospinal fluid, based on a quenched fluorescent substrate and presence and absence of inhibitor DX600. The method can be adapted for other tissues, plasma, cell extracts, and cell culture supernatants); Mus musculus [Sriramula 2017]
- analysis (mass spectrometric assay for angiotensin-converting enzyme 2 using angiotensin II as substrate will have applications in drug screening, antagonist development, and clinical investigations); Mus musculus, Homo sapiens [Elased 2006]
- analysis (method for measurement of ACE2 activity in biological fluids, using hydrolysis of an intramolecularly quenched fluorogenic ACE2 substrate, in the absence or presence of the ACE2 inhibitors MLN-4760 or DX600. ACE2 detection ranges from 1.56 to 50 ng/ml. MLN-4760 potently inhibits the activity of both human and mouse ACE2, DX600 (linear form) only effectively blocks human ACE2 activity in this assay. In biological samples of human and mouse urine, cell culture medium from mouse proximal tubular cells, and mouse plasma, the mean intra- and interassay coefficients of variation of the assay range from 1.43 to 4.39 %, and from 7.01 to 13.17 %, respectively); Mus musculus [Xiao 2017]
- analysis (method for measurement of ACE2 activity in biological fluids, using hydrolysis of an intramolecularly quenched fluorogenic ACE2 substrate, in the absence or presence of the ACE2 inhibitors MLN-4760 or DX600. ACE2 detection ranges from 1.56 to 50 ng/ml. MLN-4760 potently inhibits the activity of both human and mouse ACE2, DX600 (linear form) only effectively blocks human ACE2 activity in this assay. In biological samples of human and mouse urine, cell culture medium from mouse proximal tubular cells, and mouse plasma, the mean intra- and interassay coefficients of variation of the assay range from 1.43 to 4.39%, and from 7.01 to 13.17%, respectively); Homo sapiens [Xiao 2017]
- diagnostics (ACE2 levels is a putative early biomarker of SARS-CoV-2 infection severity); Homo sapiens [Gutierrez-Chamorro 2021]
- drug development (a super-potent tetramerized ACE2 protein displays enhanced neutralization of SARS-CoV-2 virus infection); Homo sapiens [Miller 2021]
- medicine (ACE-2 protects against lung fibrogenesis by limiting the local accumulation of the profibrotic peptide angiotensin II); Mus musculus, Homo sapiens, Rattus norvegicus [Li 2008]
- medicine (ACE2 activators are a reliable approach which could lead to the development of a novel class of antihypertensive and cardioprotective drugs); Homo sapiens [Ferreira. A.J.; Raizada 2008]
- medicine (ACE2 is a functional receptor for the causative agent of severe acute repiratory syndrome, the SARS coronavirus, ACE2 also plays a role in the development of liver fibrosis and subsequent cirrhosis); Homo sapiens [Lambert 2008a]
- medicine (ACE2 is a key factor for protection from ARDS/acute lung injury and it functions as a critical SARS receptor in vivo, recombinant ACE2 protein might not only be a treatment to block spreading of SARS but also to protect SARS patients from developing lung failure); Mus musculus [Imai 2007]
- medicine (ACE2 may be a target for therapeutic interventions that aim to reduce albuminuria and glomerular injury); Mus musculus [Ye 2006]
- medicine (ACE2 offers a new target for the treatment of hypertension and other cardiovascular diseases); Mus musculus [Feng 2008]
- medicine (ACE2 protects against acute lung injury in several animal models of acute respiratory distress syndrome. Increasing ACE2 activity might be a novel approach for the treatment of acute lung failure in several diseases); Homo sapiens [Kuba 2006]
- medicine (ACE2 protects murine lungs from acute respiratory distress syndrome); Mus musculus [Imai 2008]
- medicine (administration of ACE2 activators may be a valid strategy for antihypertensive therapy); Rattus norvegicus [Hernandez Prada 2008]
- medicine (among 226000 SARSCoV-2 sequences, 1573 missense mutations are found in the spike gene, and 226 of them were within the receptor-binding domain region that directly interacts with human ACE2. Modeling shows that most of the 74 missense mutations in the receptor-binding domain region of the interaction interface have little impact on spike binding to ACE2, whereas several within the spike receptor-binding domain increase the binding affinity toward human ACE2 thus making the virus likely more contagious); Homo sapiens, Mus musculus, Paguma larvata, Manis javanica [Chen 2022]
- medicine (angiotensin converting enzyme 2 (ACE2) is the receptor of SARS-CoV-2, but only ACE2 of certain species can be utilized by SARS-CoV-2. SARS-CoV-2 tends to utilize ACE2 of various mammals, except murines, and some birds, such as pigeon. This prediction may help to screen the intermediate hosts of SARS-CoV-2. SARS-CoV-2 has a high genetic relationship with a bat coronavirus (BatCoV RaTG13) with a 96% genomic nucleotide sequence identity. The close phylogenetic relationship to Bat RaTG13 provides evidence for a bat origin of SARS-CoV-2. Direct transmission of the virus from bats to humans is unlikely due to the lack of direct contact between bats and humans (in Wuhan, China). There are probably intermediate hosts transmitting SARS-CoV-2 to humans. Combined phylogenetic analysis and critical site marking is used to predict the utilizing capability of ACE2 from different animal species by SARS-CoV-2. It is confirmed that pangolin (Manis javanica), cat (Felis catus), cow (Bos taurus), buffalo (Bubalus bubalis), goat (Capra hircus), sheep (Ovis aries) and pigeon (Columba livia) ACE2 might be utilized by SARS-CoV-2, indicating potential interspecies transmission of the virus from bats to these animals and among these animals); Homo sapiens, Mus musculus, Rhinolophus sinicus, Paguma larvata, Sus scrofa, Manis javanica, Felis catus, Bos taurus, Bubalus bubalis, Capra hircus, Ovis aries, Columba livia [Qiu 2020]
- medicine (angiotensin-converting enzyme 2 (ACE2) fused to the Fc portion of immunoglobulin neutralizes SARS-CoV-2 in vitro. Provision of soluble recombinant human ACE2 protein can be beneficial as a novel biologic therapeutic to combat or limit infection progression caused by coronaviruses that utilize ACE2 as a receptor. If given in its soluble form as an appropriate recombinant ACE2 protein, a new tool may be at hand to combat the spread of coronavirus in susceptible individuals by limiting coronavirus attachment to the cell membranes, cell entry, and replication); Homo sapiens [Batlle 2020]
- medicine (angiotensin-converting enzyme 2 is a target for gene therapy for hypertension disorders); Rattus norvegicus [Katovich 2005]
- medicine (antibodies and small molecular inhibitors that can block the interaction of the enzyme (ACE2) with the receptor binding domain can to combat the virus SARS-CoV-2); Homo sapiens [Chen 2020]
- medicine (chronic treatment with the AT1R antagonist almesartan induces a fivefold increase in ACE2 mRNA in the aorta which leads to a significant increase in aortic angiotensin(1-7) protein expression. These effects are associated with significant decreases in aortic medial thickness and may represent an important protective mechanism in the prevention of cardiovascular events in hypertensive subjects); Rattus norvegicus [Dantas 2005]
- medicine (differential regulation of ACE2 activity during the progression of atherosclerosis suggest that this novel molecule of the reninangiotensin system may play a role in the pathogenesis of atherosclerosis); Homo sapiens [Sluimer 2008]
- medicine (enhancing ACE2 action may serve to provide additional therapeutic benefits patients with cardiovascular and diabetic kidney disease. Increased ACE2 activity by the use of human recombinant ACE2 and/or a small molecule activator(xanthenone) of ACE2 may represent potential new therapies for lung, cardiovascular and kidney diseases by providing dual beneficial effects by antagonizing angiotensin II action while generating angiotensin-(1-7)); Homo sapiens [Oudit 2009]
- medicine (identification of ACE2 as a receptor for SARS-CoV will contribute to the development of antivirals and vaccines); Chlorocebus aethiops [Kuhn 2004]
- medicine (inhibition of SARS-CoV-2 spike protein binding to ACE2 by a higher-affinity variant of the B38 monoclonal antibody, containing mutantion F27Q in the heavy chain (F27Q), which can bind to the rececptor-binding domain more tightly, and by Ty1 alpaca nanobody, i.e.a 38 amino acid peptide inhibitor taking components from Ty1. The peptide exhibits improved affinity for the rececptor-binding by up to 100fold, and like B38 mutant, it can outclass the binding affinity of ACE2 with the rececptor-binding domain); Homo sapiens [Mishra 2022]
- medicine (interaction of ACE2 and SARS-CoV-2 Omicron spike protein. The mutations in the Omicron variant at residues 493, 496, 498, and 501 restore ACE2 binding efficiency that would be lost as a result of other mutations such as K417N); Homo sapiens [Mannar 2022]
- medicine (plasma ACE2 activity independently increases the hazard of adverse long-term cardiovascular outcomes in patients with obstructive coronary artery disease. Above-median plasma ACE2 activity is associated with major adverse cardiovascular events and heart failure hospitalisation); Homo sapiens [Ramchand 2018]
- medicine (plasma kininase II or ACE levels are significantly increased by 18% in untreated diabetics when compared with healthy volunteers. After treatment for 6 weeks with metformin hydrochloride 500 mg twice daily there is a significant decrease of 20% in their ACE levels. Plasma prekallikrein levels are raised significantly by 28% in diabetic patients in contrast with the control subjects and the levels are reduced by 44% after treatment with metformin hydrochloride. NO levels are significantly decreased in plasma by 56% and in urine by 62% in untreated diabetic patients as compared with the healthy subjects. In treated diabetic patients' samples, there is an increase of 50% in plasma and 37% in urine samples compared to untreated patients); Homo sapiens [Sharma 2015]
- medicine (potential important target in cardio-renal disease); Homo sapiens [Guy 2003]
- medicine (potential therapeutic approach to ACE2-mediated COVID-19. Treatment with a soluble form of ACE2 may exert dual functions, slow viral entry into cells and hence viral spread and protect the lung from injury); Homo sapiens [Zhang 2020]
- medicine (recombinant ACE2 can protect mice from severe acute lung injury); Mus musculus [Imai 2005]
- medicine (reduction of ACE2 expression by RNA interference promotes the proliferation of cultured pancreatic cancer cells. ACE2 may have clinical potential as a novel molecular target for the treatment of pancreatic ductal adenocarcinoma); Homo sapiens [Zhou 2009]
- medicine (regulation of NF-kappaB and ACE2 by specific Ang II type 1 receptor AT1 and Ang II type 2 receptor AT2 antagonists in a nongenetic model of type 2 diabetic nephropathy. The AT1 receptor and AT2 receptor antagonists lead to the repression and activation of the NF-kappaB signalling pathway, respectively. The blockade of AT2 receptor leads to an increase in ACE2 expression); Rattus norvegicus [Pandey 2015]
- medicine (soluble ACE2 activity is a biomarker in heart failure, and in hypertension); Homo sapiens [Uri 2014]
- medicine (values of 438.1 and 219 microM ibuprofen as well as 204.7 microM flurbiprofen significantly reduce viral load in Caco-2 cells, while etoricoxib and paracetamol have no consistent, significant effect on viral load); Homo sapiens, Mus musculus [de Bruin 2022]
- medicine 17-beta-estradiol may reduce SARS-CoV-2 infection of lung epithelial cells; Homo sapiens [Baristaite 2022]
- medicine analysis of variations in SARS-CoV-2 spike protein and hACE2 receptor protein and their interaction in the infection scale. Interactions of hACE2 variants with SARS-CoV-2 variants are very strong for G726R-G476S, R768W-V367F, Y252N-V483A, Y252N-V367F, G726R-V367F, N720D-V367F and N720DF486L, and weak for P263S-S383C, RBD-H378R, G726R-A348T; Homo sapiens [AlGhamdi 2022]
- pharmacology (ACE 2 is a potential therapeutic target in the treatment of heart failure); Rattus norvegicus [Zhao 2010]
- pharmacology (ACE2 might be a target for treatment of non-small cell lung cancer); Homo sapiens [Feng 2010]
- pharmacology (design and synthesis of first potent and selective enzyme inhibitors may be useful as pharmacological tools to help understanding the biological relevance and potantial role of the enzyme in human disease); Homo sapiens [Dales 2002]

Names used:
- ACE; Rattus norvegicus [Dantas 2005]
- ACE 2; Homo sapiens, Mus musculus, Rattus norvegicus [Xia 2008]
- ACE-2; Mus musculus, Homo sapiens, Rattus norvegicus [Li 2008, Lai 2009]
- ACE-related carboxypeptidase; Homo sapiens [Donoghue 2000]
- ACE2; Homo sapiens, Rattus norvegicus, Mus musculus, Oryctolagus cuniculus, Felis silvestris, Sus scrofa, Cricetulus griseus, Paguma larvata, Rhinolophus sinicus, Nipponia nippon, Protobothrops mucrosquamatus, Xenopus laevis, Callorhinchus milii, Manis javanica, Felis catus, Bos taurus, Bubalus bubalis, Capra hircus, Ovis aries, Columba livia, Mustela putorius, Macaca fascicularis, Panthera tigris, Mesocricetus auratus, Equus caballus, Mustela putorius furo, Canis lupus familiaris, Ophiophagus hannah [Yan 2003, Guy 2003, Donoghue 2000, Tikellis 2003, Dales 2002, Huang 2003, Li 2005a, Rice 2004, Warner 2004, Danilczyk 2004, Ferrario 2005, Tikellis 2004, Douglas 2004, Riviere 2005, Elased 2006, Warner 2005, Trask 2007, Joyner 2007, Ho 2007, Lambert 2008a, Deaton 2008, Zhong 2008, Keidar 2007, Imai 2007, Koitka 2008]

References:
[Yan 2003] Yan, Z.H.; Ren, K.J.; Wang, Y.; Chen, S.; Brock, T.A.; Rege, A.A. Development of intramolecularly quenched fluorescent peptides as substrates of angiotensin-converting enzyme 2 (2003), Anal. Biochem., 312, 141-147.
[Guy 2003] Guy, J.L.; Jackson, R.M.; Acharya, K.R.; Sturrock, E.D.; Hooper, N.M.; Turner, A.J. Angiotensin-converting enzyme-2 (ACE2): comparative modeling of the active site, specificity requirements, and chloride dependence (2003), Biochemistry, 42, 13185-13192.
[Donoghue 2000] Donoghue, M.; Hsieh, F.; Baronas, E.; Godbout, K.; Gosselin, M.; Stagliano, N.; Donovan, M.; Woolf, B.; Robison, K.; Jeyaseelan, R.; Breitbart, R.E.; Acton, S. A novel angiotensin-converting enzyme-related carboxypeptidase (ACE2) converts angiotensin I to angiotensin 1-9 (2000), Circ. Res., 87, E1-9.
[Tikellis 2003] Tikellis, C.; Johnston, C.I.; Forbes, J.M.; Burns, W.C.; Burrell, L.M.; Risvanis, J.; Cooper, M.E. Characterization of renal angiotensin-converting enzyme 2 in diabetic nephropathy (2003), Hypertension, 41, 392-397.
[Dales 2002] Dales, N.A.; Gould, A.E.; Brown, J.A.; Calderwood, E.F.; Guan, B.; Minor, C.A.; Gavin, J.M.; Hales, P.; Kaushik, V.K.; Stewart, M.; Tummino, P.J.; Vickers, C.S.; Ocain, T.D.; Patane, M.A. Substrate-based design of the first class of angiotensin-converting enzyme-related carboxypeptidase (ACE2) inhibitors (2002), J. Am. Chem. Soc., 124, 11852-11853.
[Vickers 2002] Vickers, C.; Hales, P.; Kaushik, V.; Dick, L.; Gavin, J.; Tang, J.; Godbout, K.; Parsons, T.; Baronas, E.; Hsieh, F.; Acton, S.; Patane, M.; Nichols, A.; Tummino, P. Hydrolysis of biological peptides by human angiotensin-converting enzyme-related carboxypeptidase (2002), J. Biol. Chem., 277, 14838-14843.
[Huang 2003] Huang, L.; Sexton, D.J.; Skogerson, K.; Devlin, M.; Smith, R.; Sanyal, I.; Parry, T.; Kent, R.; Enright, J.; Wu, Q.L.; Conley, G.; DeOliveira, D.; Morganelli, L.; Ducar, M.; Wescott, C.R.; Ladner, R.C. Novel peptide inhibitors of angiotensin-converting enzyme 2 (2003), J. Biol. Chem., 278, 15532-15540.
[Dantas 2005] Dantas, A.P.; Sandberg, K. Regulation of ACE2 and ANG-(1-7) in the aorta: New insights into the renin-angiotensin system in the control of vascular function (2005), Am. J. Physiol., 289, H980-H981.
[Li 2005a] Li, N.; Zimpelmann, J.; Cheng, K.; Wilkins, J.A.; Burns, K.D. The role of angiotensin converting enzyme 2 in the generation of angiotensin 1-7 by rat proximal tubules (2005), Am. J. Physiol. Renal Physiol., 288, F353-F362.
[Rice 2004] Rice, G.I.; Thomas, D.A.; Grant, P.J.; Turner, A.J.; Hooper, N.M. Evaluation of angiotensin-converting enzyme (ACE), its homologue ACE2 and neprilysin in angiotensin peptide metabolism (2004), Biochem. J., 383, 45-51.
[Warner 2004] Warner, F.J.; Smith, A.I.; Hooper, N.M.; Turner, A.J. Angiotensin-converting enzyme-2: a molecular and cellular perspective (2004), Cell. Mol. Life Sci., 61, 2704-2713.
[Danilczyk 2004] Danilczyk, U.; Eriksson, U.; Oudit, G.Y.; Penninger, J.M. Physiological roles of angiotensin-converting enzyme 2 (2004), Cell. Mol. Life Sci., 61, 2714-2719.
[Kuhn 2004] Kuhn, J.H.; Li, W.; Choe, H.; Farzan, M. Angiotensin-converting enzyme 2: a functional receptor for SARS coronavirus (2004), Cell. Mol. Life Sci., 61, 2738-2743.
[Ferrario 2005] Ferrario, C.M.; Jessup, J.; Chappell, M.C.; Averill, D.B.; Brosnihan, K.B.; Tallant, E.A.; Diz, D.I.; Gallagher, P.E. Effect of angiotensin-converting enzyme inhibition and angiotensin II receptor blockers on cardiac angiotensin-converting enzyme 2 (2005), Circulation, 111, 2605-2610.
[Tikellis 2004] Tikellis, C.; Johnston, C.I.; Forbes, J.M.; Burns, W.C.; Thomas, M.C.; Lew, R.A.; Yarski, M.; Smith, A.I.; Cooper, M.E. Identification of angiotensin converting enzyme 2 in the rodent retina (2004), Curr. Eye Res., 29, 419-427.
[Kuba 2006] Kuba, K.; Imai, Y.; Penninger, J.M. Angiotensin-converting enzyme 2 in lung diseases (2006), Curr. Opin. Pharmacol., 6, 271-276.
[Douglas 2004] Douglas, G.C.; OBryan, M.K.; Hedger, M.P.; Lee, D.K.; Yarski, M.A.; Smith, A.I.; Lew, R.A. The novel angiotensin-converting enzyme (ACE) homolog, ACE2, is selectively expressed by adult Leydig cells of the testis (2004), Endocrinology, 145, 4703-4711.
[Katovich 2005] Katovich, M.J.; Grobe, J.L.; Huentelman, M.; Raizada, M.K. Angiotensin-converting enzyme 2 as a novel target for gene therapy for hypertension (2005), Exp. Physiol., 90, 299-305.
[Riviere 2005] Riviere, G.; Michaud, A.; Breton, C.; VanCamp, G.; Laborie, C.; Enache, M.; Lesage, J.; Deloof, S.; Corvol, P.; Vieau, D. Angiotensin-converting enzyme 2 (ACE2) and ACE activities display tissue-specific sensitivity to undernutrition-programmed hypertension in the adult rat (2005), Hypertension, 46, 1169-1174.
[Elased 2006] Elased, K.M.; Cunha, T.S.; Gurley, S.B.; Coffman, T.M.; Morris, M. New mass spectrometric assay for angiotensin-converting enzyme 2 activity (2006), Hypertension, 47, 1010-1017.
[Warner 2005] Warner, F.J.; Lew, R.A.; Smith, A.I.; Lambert, D.W.; Hooper, N.M.; Turner, A.J. Angiotensin-converting enzyme 2 (ACE2), but not ACE, is preferentially localized to the apical surface of polarized kidney cells (2005), J. Biol. Chem., 280, 39353-39362.
[Imai 2005] Imai, Y.; Kuba, K.; Rao, S.; Huan, Y.; Guo, F.; Guan, B.; Yang, P.; Sarao, R.; Wada, T.; Leong-Poi, H.; Crackower, M.A.; Fukamizu, A.; Hui, C.C.; Hein, L.; Uhlig, S.; Slutsky, A.S.; Jiang, C.; Penninger, J.M. Angiotensin-converting enzyme 2 protects from severe acute lung failure (2005), Nature, 436, 112-116.
[Trask 2007] Trask, A.J.; Averill, D.B.; Ganten, D.; Chappell, M.C.; Ferrario, C.M. Primary role of angiotensin-converting enzyme-2 in cardiac production of angiotensin-(1-7) in transgenic Ren-2 hypertensive rats (2007), Am. J. Physiol. Heart Circ. Physiol., 292, H3019-H3024.
[Li 2008] Li, X.; Molina-Molina, M.; Abdul-Hafez, A.; Uhal, V.; Xaubet, A.; Uhal, B.D. Angiotensin converting enzyme-2 is protective but downregulated in human and experimental lung fibrosis (2008), Am. J. Physiol. Lung Cell Mol. Physiol., 295, L178-185.
[Joyner 2007] Joyner, J.; Neves, L.A.; Granger, J.P.; Alexander, B.T.; Merrill, D.C.; Chappell, M.C.; Ferrario, C.M.; Davis, W.P.; Brosnihan, K.B. Temporal-spatial expression of ANG-(1-7) and angiotensin-converting enzyme 2 in the kidney of normal and hypertensive pregnant rats (2007), Am. J. Physiol. Regul. Integr. Comp. Physiol., 293, R169-R177.
[Ho 2007] Ho, T.Y.; Wu, S.L.; Chen, J.C.; Li, C.C.; Hsiang, C.Y. Emodin blocks the SARS coronavirus spike protein and angiotensin-converting enzyme 2 interaction (2007), Antiviral Res., 74, 92-101.
[Lambert 2008a] Lambert, D.W.; Hooper, N.M.; Turner, A.J. Angiotensin-converting enzyme 2 and new insights into the renin-angiotensin system (2008), Biochem. Pharmacol., 75, 781-786.
[Deaton 2008] Deaton, D.N.; Gao, E.N.; Graham, K.P.; Gross, J.W.; Miller, A.B.; Strelow, J.M. Thiol-based angiotensin-converting enzyme 2 inhibitors: P1 modifications for the exploration of the S1 subsite (2008), Bioorg. Med. Chem. Lett., 18, 732-737.
[Zhong 2008] Zhong, J.C.; Yu, X.Y.; Lin, Q.X.; Li, X.H.; Huang, X.Z.; Xiao, D.Z.; Lin, S.G. Enhanced angiotensin converting enzyme 2 regulates the insulin/Akt signalling pathway by blockade of macrophage migration inhibitory factor expression (2008), Br. J. Pharmacol., 153, 66-74.
[Keidar 2007] Keidar, S.; Kaplan, M.; Gamliel-Lazarovich, A. ACE2 of the heart: From angiotensin I to angiotensin (1-7) (2007), Cardiovasc. Res., 73, 463-469.
[Imai 2007] Imai, Y.; Kuba, K.; Penninger, J.M. Angiotensin-converting enzyme 2 in acute respiratory distress syndrome (2007), Cell. Mol. Life Sci., 64, 2006-2012.
[Koitka 2008] Koitka, A.; Cooper, M.E.; Thomas, M.C.; Tikellis, C. Angiotensin converting enzyme 2 in the kidney (2008), Clin. Exp. Pharmacol. Physiol., 35, 420-425.
[Imai 2008] Imai, Y.; Kuba, K.; Penninger, J.M. The discovery of angiotensin-converting enzyme 2 and its role in acute lung injury in mice (2008), Exp. Physiol., 93, 543-548.
[Lew 2008] Lew, R.A.; Warner, F.J.; Hanchapola, I.; Yarski, M.A.; Manohar, J.; Burrell, L.M.; Smith, A.I. Angiotensin-converting enzyme 2 catalytic activity in human plasma is masked by an endogenous inhibitor (2008), Exp. Physiol., 93, 685-693.
[Ye 2006] Ye, M.; Wysocki, J.; William, J.; Soler, M.J.; Cokic, I.; Batlle, D. Glomerular localization and expression of angiotensin-converting enzyme 2 and angiotensin-converting enzyme: implications for albuminuria in diabetes (2006), J. Am. Soc. Nephrol., 17, 3067-3075.
[Guo 2008] Guo, H.; Guo, A.; Wang, C.; Yan, B.; Lu, H.; Chen, H. Expression of feline angiotensin converting enzyme 2 and its interaction with SARS-CoV S1 protein (2008), Res. Vet. Sci., 84, 494-496.
[Feng 2008] Feng, Y.; Yue, X.; Xia, H.; Bindom, S.M.; Hickman, P.J.; Filipeanu, C.M.; Wu, G.; Lazartigues, E. Angiotensin-converting enzyme 2 overexpression in the subfornical organ prevents the angiotensin II-mediated pressor and drinking responses and is associated with angiotensin II type 1 receptor downregulation (2008), Circ. Res., 102, 729-736.
[Lai 2009] Lai, Z.W.; Lew, R.A.; Yarski, M.A.; Mu, F.T.; Andrews, R.K.; Smith, A.I. The identification of a calmodulin-binding domain within the cytoplasmic tail of angiotensin-converting enzyme-2 (2009), Endocrinology, 150, 2376-2381.
[Hernandez Prada 2008] Hernandez Prada, J.A.; Ferreira, A.J.; Katovich, M.J.; Shenoy, V.; Qi, Y.; Santos, R.A.; Castellano, R.K.; Lampkins, A.J.; Gubala, V.; Ostrov, D.A.; Raizada, M.K. Structure-based identification of small-molecule angiotensin-converting enzyme 2 activators as novel antihypertensive agents (2008), Hypertension, 51, 1312-1317.
[Towler 2004] Towler, P.; Staker, B.; Prasad, S.G.; Menon, S.; Tang, J.; Parsons,T.; Ryan, D.; Fisher, M.; Williams, D.; Dales, N.A.; Patane, M.A.; Pantoliano, M.W. ACE2 X-ray structures reveal a large hinge-bending motion important for inhibitor binding and catalysis (2004), J. Biol. Chem., 279, 17996-18007.
[Ferreira. A.J.; Raizada 2008] Ferreira. A.J.; Raizada, M.K. Are we poised to target ACE2 for the next generation of antihypertensives? (2008), J. Mol. Med., 86, 685-690.
[Xia 2008] Xia, H.; Lazartigues, E. Angiotensin-converting enzyme 2 in the brain: properties and future directions (2008), J. Neurochem., 107, 1482-1494.
[Sluimer 2008] Sluimer, J.C.; Gasc, J.M.; Hamming, I.; van Goor, H.; Michaud, A.; van den Akker, L.H.; Juetten, B.; Cleutjens, J.; Bijnens, A.P.; Corvol, P.; Daemen, M.J.; Heeneman, S. Angiotensin-converting enzyme 2 (ACE2) expression and activity in human carotid atherosclerotic lesions (2008), J. Pathol., 215, 273-279.
[Oudit 2009] Oudit, G.Y.; Imai, Y.; Kuba, K.; Scholey, J.W.; Penninger, J.M. The role of ACE2 in pulmonary diseases - relevance for the nephrologist. (2009), Nephrol. Dial. Transplant., 24, 1362-1365.
[Zhou 2009] Zhou, L.; Zhang, R.; Yao, W.; Wang, J.; Qian, A.; Qiao, M.; Zhang, Y.; Yuan, Y. Decreased expression of Angiotensin-converting enzyme 2 in pancreatic ductal adenocarcinoma is associated with tumor progression (2009), Tohoku J. Exp. Med., 217, 123-131.
[Zhao 2010] Zhao, Y.; Yin, H.Q.; Yu, Q.T.; Qiao, Y.; Dai, H.Y.; Zhang, M.X.; Zhang, L.; Liu, Y.F.; Wang, L.C.; Liu, D.S.; Deng, B.P.; Zhang, Y.H.; Pang, C.M.; Song, H.D.; Qu, X.; Jiang, H.; Liu, C.X.; Lu, X.T.; Liu, B.; Gao, F.; Dong, B. ACE2 overexpression improves left ventricular remodeling and function in rats with myocardial infarction (2010), Hum. Gene Ther., 21, 1545-1554.
[Feng 2010] Feng, Y.; Wan, H.; Liu, J.; Zhang, R.; Ma, Q.; Han, B.; Xiang, Y.; Che, J.; Cao, H.; Fei, X.; Qiu, W. The angiotensin-converting enzyme 2 in tumor growth and tumor-associated angiogenesis in non-small cell lung cancer (2010), Oncol. Rep., 23, 941-948.
[Uri 2014] Uri, K.; Fagyas, M.; Manyine Siket, I.; Kertesz, A.; Csanadi, Z.; Sandorfi, G.; Clemens, M.; Fedor, R.; Papp, Z.; Edes, I.; Toth, A.; Lizanecz, E. New perspectives in the renin-angiotensin-aldosterone system (RAAS) IV: circulating ACE2 as a biomarker of systolic dysfunction in human hypertension and heart failure (2014), PLoS ONE, 9, e87845.
[Chen 2020] Chen, Y.; Guo, Y.; Pan, Y.; Zhao, Z. Structure analysis of the receptor binding of 2019-nCoV (2020), Biochem. Biophys. Res. Commun., 525, 135-140.
[Pandey 2015] Pandey, A.; Goru, S.K.; Kadakol, A.; Malek, V.; Gaikwad, A.B. Differential regulation of angiotensin converting enzyme 2 and nuclear factor-kappaB by angiotensin II receptor subtypes in type 2 diabetic kidney (2015), Biochimie, 118, 71-81 .
[Batlle 2020] Batlle, D.; Wysocki, J.; Satchell, K. Soluble angiotensin-converting enzyme 2 a potential approach for coronavirus infection therapy? (2020), Clin. Sci., 134, 543-545 .
[Sharma 2015] Sharma, J.N.; Al-Shoumer, K.; Matar, K.M.; Madathil, N.V.; Al-Moalem, A. Altered activities of kininase II, an angiotensin converting enzyme, prekallikrein, and nitric oxide in Kuwaiti patients with type 2 diabetes (2015), Int. J. Immunopathol. Pharmacol., 28, 240-246 .
[Zhang 2020] Zhang, H.; Penninger, J.; Li, Y.; Zhong, N.; Slutsky, A. Angiotensin-converting enzyme 2 (ACE2) as a SARS-CoV-2 receptor molecular mechanisms and potential therapeutic target (2020), Intensive Care Med., 46, 586-590.
[Xiao 2017] Xiao, F.; Burns, K.D. Measurement of angiotensin converting enzyme 2 activity in biological fluid (ACE2) (2017), Methods Mol. Biol., 1527, 101-115 .
[Sriramula 2017] Sriramula, S.; Pedersen, K.B.; Xia, H.; Lazartigues, E. Determining the enzymatic activity of angiotensin-converting enzyme 2 (ACE2) in brain tissue and cerebrospinal fluid using a quenched fluorescent substrate (2017), Methods Mol. Biol., 1527, 117-126 .
[Qiu 2020] Qiu, Y.; Zhao, Y.B.; Wang, Q.; Li, J.Y.; Zhou, Z.J.; Liao, C.H.; Ge, X.Y. Predicting the angiotensin converting enzyme 2 (ACE2) utilizing capability as the receptor of SARS-CoV-2 (2020), Microbes Infect., 22, 221-225.
[Ramchand 2018] Ramchand, J.; Patel, S.; Srivastava, P.; Farouque, O.; Burrell, L. Elevated plasma angiotensin converting enzyme 2 activity is an independent predictor of major adverse cardiac events in patients with obstructive coronary artery disease (2018), PLoS ONE, 13, e0198144 .
[Li 2005b] Li, F.; Li, W.; Farzan, M.; Harrison, S.C. Structure of SARS coronavirus spike receptor-binding domain complexed with receptor (2005), Science, 309, 1864-1868 .
[Low-Gan 2021] Low-Gan, J.; Huang, R.; Kelley, A.; Jenkins, G.W.; McGregor, D.; Smider, V.V. Diversity of ACE2 and its interaction with SARS-CoV-2 receptor binding domain (2021), Biochem. J., 478, 3671-3684 .
[Miller 2021] Miller, A.; Leach, A.; Thomas, J.; McAndrew, C.; Bentley, E.; Mattiuzzo, G.; John, L.; Mirazimi, A.; Harris, G.; Gamage, N.; Carr, S.; Ali, H.; Van Montfort, R.; Rabbitts, T. A super-potent tetramerized ACE2 protein displays enhanced neutralization of SARS-CoV-2 virus infection (2021), Sci. Rep., 11, 10617 .
[Gutierrez-Chamorro 2021] Gutierrez-Chamorro, L.; Riveira-Munoz, E.; Barrios, C.; Palau, V.; Nevot, M.; Pedreno-Lopez, S.; Senserrich, J.; Massanella, M.; Clotet, B.; Cabrera, C.; Mitja, O.; Crespo, M.; Pascual, J.; Riera, M.; Ballana, E. SARS-CoV-2 infection modulates ACE2 function and subsequent inflammatory responses in swabs and plasma of COVID-19 patients (2021), Viruses, 13, 1715 .
[Gutgsell 2022] Gutgsell, A.; Gunnarsson, A.; Forssen, P.; Gordon, E.; Fornstedt, T.; Geschwindner, S. Biosensor-enabled deconvolution of the avidity-induced affinity enhancement for the SARS-CoV-2 spike protein and ACE2 interaction (2022), Anal. Chem., 94, 1187-1194 .
[Lee 2022] Lee, J.H.; Lee, Y.; Lee, S.K.; Kim, J.; Lee, C.S.; Kim, N.H.; Kim, H.G. Versatile role of ACE2-based biosensors for detection of SARS-CoV-2 variants and neutralizing antibodies (2022), Biosens. Bioelectron., 203, 114034 .
[Chen 2022] Chen, P.; Wang, J.; Xu, X.; Li, Y.; Zhu, Y.; Li, X.; Li, M.; Hao, P. Molecular dynamic simulation analysis of SARS-CoV-2 spike mutations and evaluation of ACE2 from pets and wild animals for infection risk (2022), Comput. Biol. Chem., 96, 107613 .
[Baristaite 2022] Baristaite, G.; Gurwitz, D. Estradiol reduces ACE2 and TMPRSS2 mRNA levels in A549 human lung epithelial cells (2022), Drug Dev. Res., 2022, 1-6 .
[Pei 2022] Pei, G.; Xu, W.; Lan, J.; Wang, X.; Li, P. CEBIT screening for inhibitors of the interaction between SARS-CoV-2 spike and ACE2 (2022), Fundam. Res., 2, 562-569 .
[de Bruin 2022] de Bruin, N.; Schneider, A.K.; Reus, P.; Talmon, S.; Ciesek, S.; Bojkova, D.; Cinatl, J.; Lodhi, I.; Charlesworth, B.; Sinclair, S.; Pennick, G.; Laughey, W.F.; Gribbon, P.; Kannt, A.; Schiffmann, S. Ibuprofen, flurbiprofen, etoricoxib or paracetamol do not influence ACE2 expression and activity in vitro or in mice and do not exacerbate in-vitro SARS-CoV-2 infection (2022), Int. J. Mol. Sci., 23, 1049 .
[Mishra 2022] Mishra, L.; Bandyopadhyay, T. Unbinding of hACE2 and inhibitors from the receptor binding domain of SARS-CoV-2 spike protein (2022), J. Biomol. Struct. Dyn., 2022, 1-20 .
[AlGhamdi 2022] AlGhamdi, N.A.; Alsuwat, H.S.; Borgio, J.F.; AbdulAzeez, S. Emerging of composition variations of SARS-CoV-2 spike protein and human ACE2 contribute to the level of infection in silico approaches (2022), J. Biomol. Struct. Dyn., 40, 2635-2646 .
[Mannar 2022] Mannar, D.; Saville, J.; Zhu, X.; Srivastava, S.; Berezuk, A.; Tuttle, K.; Marquez, A.; Sekirov, I.; Subramaniam, S. SARS-CoV-2 Omicron variant Antibody evasion and cryo-EM structure of spike protein-ACE2 complex (2022), Science, 375, 760-764 .